# S-adenosyl-L-methionine:2-oxo-3-phenylpropanoate C3-methyltransferase
KEGG reaction R10431

[Equation]
S-Adenosyl-L-methionine + Phenylpyruvate <=> S-Adenosyl-L-homocysteine + (3S)-2-Oxo-3-phenylbutanoate

[Compounds]
S-Adenosyl-L-methionine (C00019, C15H22N6O5S)
S-Adenosyl-L-homocysteine (C00021, C14H20N6O5S)
Phenylpyruvate (C00166, C9H8O3)
(3S)-2-Oxo-3-phenylbutanoate (C20646, C10H10O3)

[Substrate-product pairs]
S-Adenosyl-L-methionine / S-Adenosyl-L-homocysteine (RC00003)
Phenylpyruvate / (3S)-2-Oxo-3-phenylbutanoate (RC00631)

[Enzymes]
phenylpyruvate C3-methyltransferase (EC 2.1.1.281)

[Cross-references]
RHEA: 36626
